RNA-binding protein Nhp2p in H/ACA snoRNP assembly
Organism: Saccharomyces cerevisiae S288C
Type: Gene Ontology causal activity model

Activities:
1. box H/ACA snoRNA binding, enabled by NHP2 [PMID 11433018]
   occurs in: box H/ACA snoRNP complex [PMID 9843512]
   part of: box H/ACA snoRNP assembly [PMID 11433018]

Gene products: NHP2